Data on one enzyme class from the literature (BRENDA) (part 2 of 10)
Substrates and products in Homo sapiens: 3'-phosphoadenylyl sulfate + a phenol -> adenosine 3',5'-bisphosphate + an aryl sulfate [Pacifici 1989, Rein 1982, Roth 1981, Weinshilboum 1986, Veronese 1994, Falany 1990, Whittemore 1985, Wood 1994, Falany 1994, Kudlacek 1995, Ganguly 1995, Hwang 1997, Dajani 1998, Sakakibara 1998, Dajani 1999a, Dajani 1999b, Liu 2000, Suiko 2000, Dubin 2001, Li 2001, Honma 2001, Tabrett 2003, Pai 2002, Chen 2003, Yeh 2003]; 3'-phosphoadenylyl sulfate + a phenol -> adenosine 3',5'-bisphosphate + an aryl sulfate [Sugahara 2003]; 3'-phosphoadenylylsulfate + 2-naphthol -> adenosine 3',5'-bisphosphate + 2-naphthyl sulfate [Pacifici 1989, Duffel 2001]; 3'-phosphoadenylylsulfate + dopamine -> adenosine 3',5'-bisphosphate + ? [Rein 1982, Roth 1981, Veronese 1994, Whittemore 1985, Wood 1994, Kudlacek 1995, Dajani 1998]; 3'-phosphoadenylylsulfate + phenol -> adenosine 3',5'-bisphosphate + phenyl sulfate [Rein 1982]; biogenic amines: the absence of a meta substituent on the phenolic ring, or the presence of a beta-OH group on the aliphatic amine side chain greatly reduces their binding affinities [Roth 1981]; 3'-phosphoadenylylsulfate + 4-nitrophenol -> adenosine 3',5'-bisphosphate + 4-nitrophenyl sulfate (preferred substrate of TS enzyme form) [Weinshilboum 1986]; 3'-phosphoadenylylsulfate + dopamine -> adenosine 3',5'-bisphosphate + ? (preferred substrate of TL enzyme form) [Weinshilboum 1986]; 2 forms, TL: thermolabile, sulfate conjugation of dopamine and other phenolic monoamines, TS: thermostable, sulfate conjugation of simple phenols, e.g. p-nitrophenol [Weinshilboum 1986]; no activity: serotonin [Weinshilboum 1986]; 3'-phosphoadenylyl sulfate + a phenol <=> adenosine 3',5'-bisphosphate + an aryl sulfate [Whittemore 1986, Duffel 2001]; 3'-phosphoadenylylsulfate + tyrosylglycine -> ? [Whittemore 1986]; 3'-phosphoadenylylsulfate + 4-methoxytyramine -> adenosine 3',5'-bisphosphate + ? [Whittemore 1985]; 3'-phosphoadenylylsulfate + tyramine -> adenosine 3',5'-bisphosphate + tyramine O-sulfate [Whittemore 1985]; substrate specificity [Whittemore 1985, Ganguly 1995, Dajani 1998, Dajani 1999b, Suiko 2000, Harris 2000, Sugahara 2003]; 3'-phosphoadenylylsulfate + 4-nitrophenol -> adenosine 3',5'-bisphosphate + 4-nitrophenyl sulfate [Wood 1994, Dajani 1998, Yeh 2004]; 3'-phosphoadenylylsulfate + dehydroepiandrosterone -> adenosine 3',5'-bisphosphate + dehydroepiandrosterone 3-sulfate [Wood 1994]; 3'-phosphoadenylylsulfate + dopamine -> adenosine 3',5'-bisphosphate + ? (P-PST) [Falany 1994, Sakakibara 1998, Suiko 2000]
Substrates and products in Homo sapiens: 3'-phosphoadenylylsulfate + epinephrine -> adenosine 3',5'-bisphosphate + epinephrine sulfate (P-PST) [Falany 1994, Ganguly 1995]; 3'-phosphoadenylylsulfate + minoxidil -> adenosine 3',5'-bisphosphate + minoxidil sulfate (P-PST) [Falany 1994, Ganguly 1995, Sugahara 2003]; 3'-phosphoadenylylsulfate + 1-naphthol -> adenosine 3',5'-bisphosphate + 1-naphthyl sulfate (M-PST) [Ganguly 1995]; 3'-phosphoadenylylsulfate + 4-nitrophenol -> adenosine 3',5'-bisphosphate + 4-nitrophenyl sulfate (M-PST) [Ganguly 1995, Sakakibara 1998, Suiko 2000]; 3'-phosphoadenylylsulfate + acetaminophen -> adenosine 3',5'-bisphosphate + ? (M-PST and P-PST) [Ganguly 1995, Sugahara 2003]; 3'-phosphoadenylylsulfate + dopamine -> adenosine 3',5'-bisphosphate + ? (M-PST) [Ganguly 1995, Sakakibara 1998, Pai 2002, Yeh 2003]; 3'-phosphoadenylylsulfate + epinephrine -> adenosine 3',5'-bisphosphate + epinephrine sulfate (M-PST) [Ganguly 1995]; estrogens and related compounds are substrate only for P-PST [Ganguly 1995]; sterol-like structures cannot bind to M-PST [Ganguly 1995]; hydroxysteroids are no substrates [Ganguly 1995]; M-PST shows no activity with phentolamine [Ganguly 1995]; 3'-phosphoadenylylsulfate + 4-nitrophenol -> adenosine 3',5'-bisphosphate + 4-nitrophenyl sulfate (H-PST, preferred substrate) [Hwang 1997]; 3'-phosphoadenylylsulfate + dopamine -> adenosine 3',5'-bisphosphate + ? (H-PST, no activity with) [Hwang 1997]; 3'-phosphoadenylylsulfate + epinephrine -> adenosine 3',5'-bisphosphate + epinephrine sulfate (H-PST, no activity) [Hwang 1997]; hippocampal H-PST is not active with neuropeptide substrates [Hwang 1997]; 3'-phosphoadenylylsulfate + dopamine -> adenosine 3',5'-bisphosphate + ? (SULT1A3 is specific for dopamine and other biogenic amines) [Dajani 1998]; 3'-phosphoadenylylsulfate + 4-nitrophenol -> adenosine 3',5'-bisphosphate + 4-nitrophenyl sulfate (P-PST) [Sakakibara 1998, Suiko 2000, Yeh 2003]; 3'-phosphoadenylylsulfate + D-3,4-dihydroxyphenylalanine -> adenosine 3',5'-bisphosphate + ? (M-PST) [Sakakibara 1998, Pai 2002]; 3'-phosphoadenylylsulfate + D-3,4-dihydroxyphenylalanine -> adenosine 3',5'-bisphosphate + ? (i.e. D-Dopa) [Sakakibara 1998, Pai 2002, Duffel 2001]; 3'-phosphoadenylylsulfate + D-tyrosine -> adenosine 3',5'-bisphosphate + D-tyrosyl sulfate (M-PST) [Sakakibara 1998]; 3'-phosphoadenylylsulfate + DL-tyrosine -> adenosine 3',5'-bisphosphate + DL-tyrosyl sulfate (M-PST) [Sakakibara 1998]; 3'-phosphoadenylylsulfate + L-3,4-dihydroxyphenylalanine -> adenosine 3',5'-bisphosphate + ? (i.e. L-dopa) [Sakakibara 1998, Pai 2002, Duffel 2001]
Substrates and products in Homo sapiens: 3'-phosphoadenylylsulfate + L-3,4-dihydroxyphenylalanine -> adenosine 3',5'-bisphosphate + ? (M-PST) [Sakakibara 1998, Pai 2002]; 3'-phosphoadenylylsulfate + L-tyrosine -> adenosine 3',5'-bisphosphate + L-tyrosyl O4-sulfate (M-PST) [Sakakibara 1998]; 3'-phosphoadenylylsulfate + 4-chlorocatechol -> adenosine 3',5'-bisphosphate + ? (SULT1A1) [Dajani 1999b]; 3'-phosphoadenylylsulfate + 4-chlorocatechol -> adenosine 3',5'-bisphosphate + ? (SULT1A3) [Dajani 1999b]; 3'-phosphoadenylylsulfate + 4-chlorophenol -> adenosine 3',5'-bisphosphate + 4-chlorophenyl sulfate (SULT1A1) [Dajani 1999b]; 3'-phosphoadenylylsulfate + 4-chlorophenol -> adenosine 3',5'-bisphosphate + 4-chlorophenyl sulfate (SULT1A3) [Dajani 1999b]; 3'-phosphoadenylylsulfate + 4-isopropylcatechol -> adenosine 3',5'-bisphosphate + ? (SULT1A1) [Dajani 1999b]; 3'-phosphoadenylylsulfate + 4-isopropylcatechol -> adenosine 3',5'-bisphosphate + ? (SULT1A3) [Dajani 1999b]; 3'-phosphoadenylylsulfate + 4-methylcatechol -> adenosine 3',5'-bisphosphate + ? (SULT1A1) [Dajani 1999b]; 3'-phosphoadenylylsulfate + 4-methylcatechol -> adenosine 3',5'-bisphosphate + ? (SULT1A3) [Dajani 1999b]; 3'-phosphoadenylylsulfate + 4-methylphenol -> adenosine 3',5'-bisphosphate + 4-methylphenyl sulfate (SULT1A1) [Dajani 1999b]; 3'-phosphoadenylylsulfate + 4-methylphenol -> adenosine 3',5'-bisphosphate + 4-methylphenyl sulfate (SULT1A3) [Dajani 1999b]; 3'-phosphoadenylylsulfate + catechol -> adenosine 3',5'-bisphosphate + ? (SULT1A1) [Dajani 1999b]; 3'-phosphoadenylylsulfate + catechol -> adenosine 3',5'-bisphosphate + ? (SULT1A3) [Dajani 1999b]; 3'-phosphoadenylylsulfate + dopamine -> adenosine 3',5'-bisphosphate + ? (SULT1A1) [Dajani 1999b]; 3'-phosphoadenylylsulfate + dopamine -> adenosine 3',5'-bisphosphate + ? (SULT1A3) [Dajani 1999b, Harris 2000, Dubin 2001, Duffel 2001]; 3'-phosphoadenylylsulfate + phenol -> adenosine 3',5'-bisphosphate + phenyl sulfate (SULT1A1) [Dajani 1999b]; 3'-phosphoadenylylsulfate + phenol -> adenosine 3',5'-bisphosphate + phenyl sulfate (SULT1A3) [Dajani 1999b]; 3'-phosphoadenylylsulfate + tyramine -> adenosine 3',5'-bisphosphate + tyramine O-sulfate (SULT1A1) [Dajani 1999b]; 3'-phosphoadenylylsulfate + tyramine -> adenosine 3',5'-bisphosphate + tyramine O-sulfate (SULT1A3) [Dajani 1999b]; 3'-phosphoadenylylsulfate + 4-nitrophenol -> adenosine 3',5'-bisphosphate + 4-nitrophenyl sulfate (SULT1C1: specific for) [Suiko 2000, Duffel 2001]; 3'-phosphoadenylylsulfate + 4-nitrophenol -> adenosine 3',5'-bisphosphate + 4-nitrophenyl sulfate (SULT1C2) [Suiko 2000, Duffel 2001]
Substrates and products in Homo sapiens: 3'-phosphoadenylylsulfate + 4-nonylphenol -> adenosine 3',5'-bisphosphate + 4-nonylphenyl sulfate (P-PST, M-PST, SULT1C2, not SULT1C1) [Suiko 2000]; 3'-phosphoadenylylsulfate + 4-nonylphenol -> adenosine 3',5'-bisphosphate + 4-nonylphenyl sulfate (P-PST: best substrate) [Suiko 2000]; 3'-phosphoadenylylsulfate + 4-octylphenol -> adenosine 3',5'-bisphosphate + 4-octylphenyl sulfate (SULT1C2: best substrate) [Suiko 2000]; 3'-phosphoadenylylsulfate + 4-octylphenol -> adenosine 3',5'-bisphosphate + 4-octylphenyl sulfate (P-PST, M-PST, SULT1C2, not SULT1C1) [Suiko 2000]; 3'-phosphoadenylylsulfate + bisphenol A -> adenosine 3',5'-bisphosphate + ? (P-PST, M-PST, SULT1C2, not SULT1C1) [Suiko 2000]; 3'-phosphoadenylylsulfate + dopamine -> adenosine 3',5'-bisphosphate + ? (M-PST: best substrate) [Suiko 2000]; 3'-phosphoadenylyl sulfate + a phenol -> adenosine 3',5'-bisphosphate + an aryl sulfate (SULT1A1/2: preference for straight chain phenol substrates with C1-2 and C4-5 chain lengths, overview) [Harris 2000]; 3'-phosphoadenylyl sulfate + a phenol -> adenosine 3',5'-bisphosphate + an aryl sulfate (SULT1A3 is not active with short chain alkylphenols) [Harris 2000]; 3'-phosphoadenylylsulfate + 2-ethylphenol -> adenosine 3',5'-bisphosphate + 2-ethylphenyl sulfate (SULT1A1/2) [Harris 2000]; 3'-phosphoadenylylsulfate + 2-methylphenol -> adenosine 3',5'-bisphosphate + 2-methylphenyl sulfate (SULT1A1/2) [Harris 2000]; 3'-phosphoadenylylsulfate + 3-ethylphenol -> adenosine 3',5'-bisphosphate + 3-ethylphenyl sulfate (SULT1A1/2) [Harris 2000]; 3'-phosphoadenylylsulfate + 3-methylphenol -> adenosine 3',5'-bisphosphate + 3-methylphenyl sulfate (SULT1A1/2) [Harris 2000]; 3'-phosphoadenylylsulfate + 4-ethylphenol -> adenosine 3',5'-bisphosphate + 4-ethylphenyl sulfate (SULT1A1/2) [Harris 2000]; 3'-phosphoadenylylsulfate + 4-methylphenol -> adenosine 3',5'-bisphosphate + 4-methylphenyl sulfate (SULT1A1/2) [Harris 2000]; 3'-phosphoadenylylsulfate + 4-n-amylphenol -> adenosine 3',5'-bisphosphate + 4-n-amylphenyl sulfate (SULT1A1/2) [Harris 2000]; 3'-phosphoadenylylsulfate + 4-n-butylphenol -> adenosine 3',5'-bisphosphate + 4-n-butylphenyl sulfate (SULT1A1/2) [Harris 2000]; 3'-phosphoadenylylsulfate + 4-n-propylphenol -> adenosine 3',5'-bisphosphate + 4-n-propylphenyl sulfate (SULT1A1/2) [Harris 2000]; 3'-phosphoadenylylsulfate + 4-nitrophenol -> adenosine 3',5'-bisphosphate + 4-nitrophenyl sulfate (SULT1A1/2) [Harris 2000]; 3'-phosphoadenylylsulfate + 4-nitrophenol -> adenosine 3',5'-bisphosphate + 4-nitrophenyl sulfate (SULT1A1) [Dubin 2001, Tabrett 2003, Duffel 2001]
Substrates and products in Homo sapiens: 3'-phosphoadenylylsulfate + bisphenol A -> adenosine 3',5'-bisphosphate + ? [Dubin 2001]; 3'-phosphoadenylylsulfate + 3,3',5'-triiodo-L-thyronine -> adenosine 3',5'-bisphosphate + ? (SULT1A1 allozymes 1 and 2) [Li 2001]; 3'-phosphoadenylylsulfate + 3,3',5-triiodo-D-thyronine -> adenosine 3',5'-bisphosphate + ? (SULT1A1 allozymes 1 and 2) [Li 2001]; 3'-phosphoadenylylsulfate + 3,3',5-triiodo-L-thyronine -> adenosine 3',5'-bisphosphate + ? (SULT1A1 allozymes 1 and 2) [Li 2001]; 3'-phosphoadenylylsulfate + 3,3'-diiodo-L-thyronine -> adenosine 3',5'-bisphosphate + ? (low activity) [Li 2001]; 3'-phosphoadenylylsulfate + 3,3'-diiodo-L-thyronine -> adenosine 3',5'-bisphosphate + ? (SULT1A1 allozymes 1 and 2) [Li 2001]; 3'-phosphoadenylylsulfate + 3,5-diiodo-L-thyronine -> adenosine 3',5'-bisphosphate + ? (no activity with) [Li 2001]; 3'-phosphoadenylylsulfate + L-thyroxine -> adenosine 3',5'-bisphosphate + ? (SULT1A1 allozymes 1 and 2) [Li 2001]; 3'-phosphoadenylylsulfate + 2-amino-4'-hydroxy-1-methyl-6-phenylimidazo[4,5-b]pyridine -> adenosine 3',5'-bisphosphate + ? (ST1A3 and ST1A5) [Honma 2001]; 3'-phosphoadenylylsulfate + 3,4-dihydroxyphenylacetate -> adenosine 3',5'-bisphosphate + ? (ST1A3 and ST1A5) [Honma 2001]; 3'-phosphoadenylylsulfate + 3-hydroxybenzo[a]pyrene -> adenosine 3',5'-bisphosphate + benzo[a]pyrene 3-sulfate (ST1A3 and ST1A5) [Honma 2001]; 3'-phosphoadenylylsulfate + 4-hydroxy-3-methoxyphenylglycol -> adenosine 3',5'-bisphosphate + ? (ST1A3 and ST1A5) [Honma 2001]; 3'-phosphoadenylylsulfate + 4-methylumbelliferone -> adenosine 3',5'-bisphosphate + ? (ST1A3 and ST1A5) [Honma 2001]; 3'-phosphoadenylylsulfate + 4-nitrophenol -> adenosine 3',5'-bisphosphate + 4-nitrophenyl sulfate (ST1A3 and ST1A5) [Honma 2001]; 3'-phosphoadenylylsulfate + 5,7-dihydroxyflavanone -> adenosine 3',5'-bisphosphate + ? (ST1A3 and ST1A5) [Honma 2001]; 3'-phosphoadenylylsulfate + 5-(hydroxyphenyl)-5-(p-tolyl)-hydantoin -> adenosine 3',5'-bisphosphate + ? (ST1A3 and ST1A5) [Honma 2001]; 3'-phosphoadenylylsulfate + 5-hydroxyindole -> adenosine 3',5'-bisphosphate + 5-indoxyl sulfate (ST1A3 and ST1A5) [Honma 2001]; 3'-phosphoadenylylsulfate + 5-hydroxytryptophol -> adenosine 3',5'-bisphosphate + ? (ST1A3 and ST1A5) [Honma 2001]; 3'-phosphoadenylylsulfate + 6-hydroxymelatonin -> adenosine 3',5'-bisphosphate + melatonin 6-sulfate (ST1A3 and ST1A5) [Honma 2001]; 3'-phosphoadenylylsulfate + beta-estradiol -> adenosine 3',5'-bisphosphate + ? (ST1A3 and ST1A5) [Honma 2001]
Substrates and products in Homo sapiens: 3'-phosphoadenylylsulfate + dopamine -> adenosine 3',5'-bisphosphate + ? (ST1A3 and ST1A5) [Honma 2001]; 3'-phosphoadenylylsulfate + epinephrine -> adenosine 3',5'-bisphosphate + epinephrine sulfate (ST1A3 and ST1A5) [Honma 2001]; 3'-phosphoadenylylsulfate + harmol -> adenosine 3',5'-bisphosphate + harmol sulfate (ST1A3 and ST1A5) [Honma 2001]; 3'-phosphoadenylylsulfate + minoxidil -> adenosine 3',5'-bisphosphate + minoxidil sulfate (ST1A3 and ST1A5) [Honma 2001]; 3'-phosphoadenylylsulfate + naringenin -> adenosine 3',5'-bisphosphate + ? (ST1A3 and ST1A5) [Honma 2001]; 3'-phosphoadenylylsulfate + norepinephrine -> adenosine 3',5'-bisphosphate + norepinephrine sulfate (ST1A3 and ST1A5) [Honma 2001]; 3'-phosphoadenylylsulfate + normetanephrine -> adenosine 3',5'-bisphosphate + ? (ST1A3 and ST1A5) [Honma 2001]; 3'-phosphoadenylylsulfate + phentolamine -> adenosine 3',5'-bisphosphate + phentolamine sulfate (ST1A3 and ST1A5) [Honma 2001]; 3'-phosphoadenylylsulfate + sakuranetin -> adenosine 3',5'-bisphosphate + ? (ST1A3 and ST1A5) [Honma 2001]; 3'-phosphoadenylylsulfate + salicylamide -> adenosine 3',5'-bisphosphate + 2-sulfooxybenzamide (ST1A3 and ST1A5) [Honma 2001]; 3'-phosphoadenylylsulfate + serotonin -> adenosine 3',5'-bisphosphate + ? (ST1A3 and ST1A5) [Honma 2001]; 3'-phosphoadenylylsulfate + troglitazone -> adenosine 3',5'-bisphosphate + troglitazone sulfate (ST1A3, not ST1A5) [Honma 2001]; 3'-phosphoadenylylsulfate + tyramine -> adenosine 3',5'-bisphosphate + tyramine O-sulfate (ST1A3 and ST1A5) [Honma 2001]; 3'-phosphoadenylylsulfate + umbelliferone -> adenosine 3',5'-bisphosphate + ? (ST1A3 and ST1A5) [Honma 2001]; no activity with 5-hydroxyindole acetic acid [Honma 2001]; 3'-phosphoadenylylsulfate + 4-nitrophenol -> adenosine 3',5'-bisphosphate + 4-nitrophenyl sulfate (SULT1B1) [Tabrett 2003]; 3'-phosphoadenylylsulfate + D-3,4-dihydroxyphenylalanine -> adenosine 3',5'-bisphosphate + ? (preferred isomer, stereospecific) [Pai 2002]; 3'-phosphoadenylylsulfate + L-3,4-dihydroxyphenylalanine -> adenosine 3',5'-bisphosphate + ? (low activity) [Pai 2002]; 3'-phosphoadenylylsulfate + 2-naphthol -> adenosine 3',5'-bisphosphate + 2-naphthyl sulfate (SULT1A1) [Chen 2003]; 3'-phosphoadenylylsulfate + (+/-)isoproterenol -> adenosine 3',5'-bisphosphate + ? (P-PST and M-PST) [Sugahara 2003]; 3'-phosphoadenylylsulfate + (+/-)metoprolol -> adenosine 3',5'-bisphosphate + ? (P-PST, not M-PST) [Sugahara 2003]; 3'-phosphoadenylylsulfate + (+/-)salbutamol -> adenosine 3',5'-bisphosphate + ? (P-PST and M-PST) [Sugahara 2003]
Substrates and products in Homo sapiens: 3'-phosphoadenylylsulfate + (+/-)sotalol -> adenosine 3',5'-bisphosphate + ? (P-PST, not M-PST) [Sugahara 2003]; 3'-phosphoadenylylsulfate + 4-methylumbelliferone -> adenosine 3',5'-bisphosphate + ? (P-PST and M-PST) [Sugahara 2003]; 3'-phosphoadenylylsulfate + acebutolol -> adenosine 3',5'-bisphosphate + ? (P-PST, not M-PST) [Sugahara 2003]; 3'-phosphoadenylylsulfate + bupivacaine -> adenosine 3',5'-bisphosphate + ? (P-PST, not M-PST) [Sugahara 2003]; 3'-phosphoadenylylsulfate + dexamethasone -> adenosine 3',5'-bisphosphate + ? (P-PST, not M-PST) [Sugahara 2003]; 3'-phosphoadenylylsulfate + DL-propanolol -> adenosine 3',5'-bisphosphate + ? (P-PST, not M-PST) [Sugahara 2003]; 3'-phosphoadenylylsulfate + dobutamine -> adenosine 3',5'-bisphosphate + ? (P-PST and M-PST) [Sugahara 2003]; 3'-phosphoadenylylsulfate + lidocaine -> adenosine 3',5'-bisphosphate + ? (P-PST and M-PST) [Sugahara 2003]; 3'-phosphoadenylylsulfate + minoxidil -> adenosine 3',5'-bisphosphate + minoxidil sulfate (M-PST) [Sugahara 2003]; 3'-phosphoadenylyl sulfate + 2,6-dichloro-4-nitrophenol -> adenosine 3',5'-bisphosphate + 2,6-dichloro-4-nitrophenyl sulfate (low activity, inhibitory) [Duffel 2001]; 3'-phosphoadenylyl sulfate + pentachlorophenol -> adenosine 3',5'-bisphosphate + pentachlorophenyl sulfate (low activity, inhibitory) [Duffel 2001]; 3'-phosphoadenylylsulfate + 1-naphthol -> adenosine 3',5'-bisphosphate + 1-naphthyl sulfate [Duffel 2001, Saruwatari 2008]; 3'-phosphoadenylylsulfate + 1-naphthol -> adenosine 3',5'-bisphosphate + 1-naphthyl sulfate (ST1B2) [Duffel 2001]; 3'-phosphoadenylylsulfate + 3,3',5'-triiodo-L-thyronine -> adenosine 3',5'-bisphosphate + ? [Duffel 2001]; 3'-phosphoadenylylsulfate + 3,3',5'-triiodo-L-thyronine -> adenosine 3',5'-bisphosphate + ? (ST1B2) [Duffel 2001]; 3'-phosphoadenylylsulfate + 3,3',5-triiodo-D-thyronine -> adenosine 3',5'-bisphosphate + ? (ST1B2) [Duffel 2001]; 3'-phosphoadenylylsulfate + 3,3',5-triiodo-L-thyronine -> adenosine 3',5'-bisphosphate + ? [Duffel 2001]; 3'-phosphoadenylylsulfate + 3,3'-diiodo-L-thyronine -> adenosine 3',5'-bisphosphate + ? [Duffel 2001]; 3'-phosphoadenylylsulfate + 3,3'-diiodo-L-thyronine -> adenosine 3',5'-bisphosphate + ? (ST1B2) [Duffel 2001]; 3'-phosphoadenylylsulfate + 3,5-diiodo-L-thyronine -> adenosine 3',5'-bisphosphate + ? (no activity: ST1B2) [Duffel 2001]; 3'-phosphoadenylylsulfate + 4-nitrophenol -> adenosine 3',5'-bisphosphate + 4-nitrophenyl sulfate (ST1B2) [Duffel 2001]
Substrates and products in Homo sapiens: 3'-phosphoadenylylsulfate + 4-nitrophenol -> adenosine 3',5'-bisphosphate + 4-nitrophenyl sulfate (SULT1A2) [Duffel 2001]; 3'-phosphoadenylylsulfate + 4-nitrophenol -> adenosine 3',5'-bisphosphate + 4-nitrophenyl sulfate (SULT1A3: no activity) [Duffel 2001]; 3'-phosphoadenylylsulfate + 6-hydroxymelatonin -> adenosine 3',5'-bisphosphate + melatonin 6-sulfate [Duffel 2001]; 3'-phosphoadenylylsulfate + beta-estradiol -> adenosine 3',5'-bisphosphate + ? (no activity: ST1B2) [Duffel 2001]; 3'-phosphoadenylylsulfate + DL-tyrosine -> adenosine 3',5'-bisphosphate + DL-tyrosyl sulfate [Duffel 2001]; 3'-phosphoadenylylsulfate + dopamine -> adenosine 3',5'-bisphosphate + ? (SULT1A1 and SULT1A2: no activity) [Duffel 2001]; 3'-phosphoadenylylsulfate + epinephrine -> adenosine 3',5'-bisphosphate + epinephrine sulfate [Duffel 2001]; 3'-phosphoadenylylsulfate + harmol -> adenosine 3',5'-bisphosphate + harmol sulfate [Duffel 2001]; 3'-phosphoadenylylsulfate + L-thyroxine -> adenosine 3',5'-bisphosphate + ? (no activity: ST1B2) [Duffel 2001]; 3'-phosphoadenylylsulfate + minoxidil -> adenosine 3',5'-bisphosphate + minoxidil sulfate [Duffel 2001]; 3'-phosphoadenylylsulfate + serotonin -> adenosine 3',5'-bisphosphate + ? [Duffel 2001]; different enzyme forms show overlapping substrate specificities, overview [Duffel 2001]; 3'-phosphoadenylylsulfate + dopamine -> adenosine 3',5'-bisphosphate + ? (enzyme form SULT1A3) [Lu 2005, Barnett 2004, Ebmeier 2004, Davies 2004]; 3'-phosphoadenylylsulfate + epinephrine -> adenosine 3',5'-bisphosphate + ? (enzyme form SULT1A3) [Lu 2005]; 3'-phosphoadenylylsulfate + norepinephrine -> adenosine 3',5'-bisphosphate + ? (enzyme form SULT1A3) [Lu 2005]; 3'-phosphoadenylylsulfate + 2-naphthol -> adenosine 3',5'-bisphosphate + 2-naphthylsulfate [Chen 2004]; 3'-phosphoadenylylsulfate + daidzein -> adenosine 3',5'-bisphosphate + daidzein 4'-sulfate (enzyme form SULT1A3) [Nakano 2004]; 3'-phosphoadenylylsulfate + daidzein -> adenosine 3',5'-bisphosphate + daidzein 7-sulfate + daidzein 4'-sulfate (enzyme form SULT1A1, ratio of 7-sulfate formation to 4'-sulfate formation is 4.4) [Nakano 2004]; 3'-phosphoadenylylsulfate + daidzein -> adenosine 3',5'-bisphosphate + daidzein 7-sulfate + daidzein 4'-sulfate (enzyme form SULT1E1, ratio of 7-sulfate formation to 4'-sulfate formation is 1.1) [Nakano 2004]; 3'-phosphoadenylylsulfate + daidzein -> adenosine 3',5'-bisphosphate + daidzein 7-sulfate + daidzein 4'-sulfate (enzyme form SULT2A1, ratio of 7-sulfate formation to 4'-sulfate formation is 11.8) [Nakano 2004]
Substrates and products in Homo sapiens: 3'-phosphoadenylylsulfate + daidzein 4'-sulfate -> adenosine 3',5'-bisphosphate + daidzein 4',7-disulfate (enzyme form SULT1A1) [Nakano 2004]; 3'-phosphoadenylylsulfate + daidzein 4'-sulfate -> adenosine 3',5'-bisphosphate + daidzein 4',7-disulfate (enzyme form SULT1E1) [Nakano 2004]; 3'-phosphoadenylylsulfate + daidzein 7-sulfate -> adenosine 3',5'-bisphosphate + daidzein 4',7-disulfate (enzyme form SULT1A1) [Nakano 2004]; 3'-phosphoadenylylsulfate + daidzein 7-sulfate -> adenosine 3',5'-bisphosphate + daidzein 4',7-disulfate (enzyme form SULT1E1) [Nakano 2004]; 3'-phosphoadenylylsulfate + genistein -> adenosine 3',5'-bisphosphate + genistein 7-sulfate + genistein 4'-sulfate (enzyme form SULT1A1, ratio of 7-sulfate formation to 4'-sulfate formation is 8.8) [Nakano 2004]; 3'-phosphoadenylylsulfate + genistein -> adenosine 3',5'-bisphosphate + genistein 7-sulfate + genistein 4'-sulfate (enzyme form SULT1E1, ratio of 7-sulfate formation to 4'-sulfate formation is 1.1) [Nakano 2004]; 3'-phosphoadenylylsulfate + genistein -> adenosine 3',5'-bisphosphate + genistein 7-sulfate + genistein 4'-sulfate (enzyme form SULT2A1, ratio of 7-sulfate formation to 4'-sulfate formation is 8.8) [Nakano 2004]; 3'-phosphoadenylylsulfate + genistein -> adenosine 3',5'-bisphosphate + genistein 4'-sulfate (enzyme form SULT1A3) [Nakano 2004]; 3'-phosphoadenylylsulfate + genistein 4'-sulfate -> adenosine 3',5'-bisphosphate + genistein 4',7-disulfate (enzyme form SULT1A1) [Nakano 2004]; 3'-phosphoadenylylsulfate + genistein 4'-sulfate -> adenosine 3',5'-bisphosphate + genistein 4',7-disulfate (enzyme form SULT1E1) [Nakano 2004]; 3'-phosphoadenylylsulfate + genistein 7-sulfate -> adenosine 3',5'-bisphosphate + genistein 4',7-disulfate (enzyme form SULT1A1) [Nakano 2004]; 3'-phosphoadenylylsulfate + genistein 7-sulfate -> adenosine 3',5'-bisphosphate + genistein 4',7-disulfate (enzyme form SULT1E1) [Nakano 2004]; 3'-phosphoadenylylsulfate + 4-nitrophenol -> adenosine 3',5'-bisphosphate + 4-nitrophenyl sulfate (enzyme form SULT1A1) [Barnett 2004, Novakova 2004, Ebmeier 2004, Davies 2004]; 3'-phosphoadenylylsulfate + 4-nitrophenol -> adenosine 3',5'-bisphosphate + 4-nitrophenyl sulfate (enzyme form SULT1A3) [Barnett 2004, Davies 2004]; 3'-phosphoadenylylsulfate + dopamine -> adenosine 3',5'-bisphosphate + ? (enzyme form SULT1A1) [Barnett 2004, Davies 2004]; 3'-phosphoadenylylsulfate + ritodrine -> adenosine 3',5'-bisphosphate + ritodrine sulfate (enzyme form SULT1A1) [Nishimuta 2005]
Substrates and products in Homo sapiens: 3'-phosphoadenylylsulfate + ritodrine -> adenosine 3',5'-bisphosphate + ritodrine sulfate (enzyme form SULT1A3) [Nishimuta 2005]; 3'-phosphoadenylyl sulfate + 3-nitro-L-tyrosine -> adenosine 3',5'-bisphosphate + 3-nitro-O-sulfo-L-tyrosine (specific reaction of SULT1A3, not performed by other SULT isozymes) [Yasuda 2007a]; 3'-phosphoadenylyl sulfate + DL-3-hydroxyphenylalanine -> adenosine 3',5'-bisphosphate + DL-3-(sulfooxy)phenylalanine [Yasuda 2007a]; 3'-phosphoadenylyl sulfate + dopamine -> adenosine 3',5'-bisphosphate + dopamine sulfate [Yasuda 2007a, Nishimuta 2007, Idris 2020]; 3'-phosphoadenylyl sulfate + L-DOPA -> adenosine 3',5'-bisphosphate + ? [Yasuda 2007a]; 3'-phosphoadenylyl sulfate + L-tyrosine -> adenosine 3',5'-bisphosphate + O-sulfo-L-tyrosine (low activity) [Yasuda 2007a]; 3'-phosphoadenylyl sulfate + 2-aminophenol -> adenosine 3',5'-bisphosphate + 2-aminophenyl sulfate [Riches 2007]; 3'-phosphoadenylyl sulfate + 2-aminophenol -> adenosine 3',5'-bisphosphate + 2-aminophenyl sulfate (preferred substrate of SULT1A1) [Riches 2007]; 3'-phosphoadenylyl sulfate + 4-nitrophenol -> adenosine 3',5'-bisphosphate + 4-nitrophenyl sulfate [Riches 2007, Nishimuta 2007, Hempel 2007, Rohn 2012, Berger 2011, Yoshinari 2011, Yamamoto 2016]; 2 3'-phosphoadenylyl sulfate + 2 dopamine -> 2 adenosine 3',5'-bisphosphate + dopamine 3-O-sulfate + dopamine 4-O-sulfate (SULT1A3; product: NMR product structure analysis, dopamine 3-O-sulfate is the main product, overview) [Itaeaho 2007]; analysis of binding site similarities between members of the human cytosolic sulfotransferase family, correlation with small-molecule binding profiles, e.g. of 3,5-dibromo-4-hydroxy-benzoic acid (6,8-chloro-4-oxo-4H-chromen-3-ylmethylene)-hydrazide, 3,5-dibromo-4-hydroxy-benzoic acid (6-chloro-4-oxo-4H-chromen-3-ylmethylene)-hydrazide, pyridoxal 5'-phosphate, resveratrol, quercetin dihydrate, and adenosine 5'-(beta,gamma-imino)triphosphate, analysis by combination of computational analysis and experimental data, overview [Najmanovich 2007]; 3'-phosphoadenylyl sulfate + dopamine -> adenosine 3',5'-bisphosphate + ? (as dopamine hydrochloride) [Nishimuta 2007]; 3'-phosphoadenylyl sulfate + fenoterol -> adenosine 3',5'-bisphosphate + ? (as fenoterol hydrobromide) [Nishimuta 2007]; 3'-phosphoadenylyl sulfate + isoproterenol -> adenosine 3',5'-bisphosphate + ? (as isoproterenol hydrochloride) [Nishimuta 2007]; 3'-phosphoadenylyl sulfate + isoproterenol -> adenosine 3',5'-bisphosphate + isoproterenol sulfate (as isoproterenol hydrochloride) [Nishimuta 2007]

Enzyme: EC 2.8.2.1: aryl sulfotransferase.

References:
[Pacifici 1989] Pacifici, G.M.; Franchi, M.; Giuliani, L. Characterization of sulphotransferase in human ileum and colon (1989), Pharmacology, 38, 146-150.
[Rein 1982] Rein, G.; Glover, V.; Sandler, M. Multiple forms of phenolsulphotransferase in human tissues: selective inhibition by dichloronitrophenol (1982), Biochem. Pharmacol., 31, 1893-1897.
[Roth 1981] Roth, J.A.; Rivett, J.; Renskers, K. Characterization of human brain phenol sulfotransferase (1981), Phenolsulfotransferase, Ment. Health Res. (Sandler, M. , Usdin, E. Eds. ) Macmillan, London, 74-85.
[Weinshilboum 1986] Weinshilboum, R.M. Phenol sulfotransferase in humans: properties, regulation, and function (1986), Fed. Proc., 45, 2223-2228.
[Veronese 1994] Veronese, M.E.; Burgess, W.; Zhu, X.; McManus, M.E. Functional characterization of two human sulphotransferase cDNAs that encode monoamine- and phenol-sulphating forms of phenol sulphotransferase: substrate kinetics, thermal-stability and inhibitor-sensitivity studies (1994), Biochem. J., 302, 497-502.
[Whittemore 1986] Whittemore, R.M.; Pearce, L.B.; Roth, J.A. Purification and kinetic characterization of a phenol-sulfating form of phenol sulfotransferase from human brain (1986), Arch. Biochem. Biophys., 249, 464-471.
[Falany 1990] Falany, C.N.; Vazquez, M.E.; Heroux, J.A.; Roth, J.A. Purification and characterization of human liver phenol-sulfating phenol sulfotransferase (1990), Arch. Biochem. Biophys., 278, 312-318.
[Whittemore 1985] Whittemore, R.M.; Pearce, L.B.; Roth, J.A. Purification and kinetic characterization of a dopamine-sulfating form of phenol sulfotransferase from human brain (1985), Biochemistry, 24, 2477-2482.
[Wood 1994] Wood, T.C.; Aksoy, I.A.; Aksoy, S.; Weinshilboum, R.M. Human liver thermolabile phenol sulfotransferase: cDNA cloning, expression and characterization (1994), Biochem. Biophys. Res. Commun., 198, 1119-1127.
[Falany 1994] Falany, C.N.; Zhuang, W.; Falany, J.L. Characterization of expressed human phenol-sulfating phenol sulfotransferase: effect of mutating cys70 on activity and thermostability (1994), Chem. Biol. Interact., 92, 57-66.
[Kudlacek 1995] Kudlacek, P.E.; Clemens, D.L.; Anderson, R.J. Characterization of recombinant human liver thermolabile phenol sulfotransferase with minoxidil as the substrate (1995), Biochem. Biophys. Res. Commun., 210, 363-369.
[Ganguly 1995] Ganguly, T.C.; Krasnykh, V.; Falany, C.N. Bacterial expression and kinetic characterization of the human monoamine-sulfating form of phenol sulfotransferase (1995), Drug Metab. Dispos., 23, 945-950.
[Hwang 1997] Hwang, S.R.; Palkovits, M.; Hook, V.Y. High level expression and characterization of recombinant human hippocampus phenol sulfotransferase: a novel phenol-sulfating form of phenol sulfotransferase (1997), Protein Expr. Purif., 11, 125-134.
[Dajani 1998] Dajani, R.; Hood, A.M.; Coughtrie, M.W.H. A single amino acid, Glu146, governs the substrate specificity of a human dopamine sulfotransferase, SULT1A3 (1998), Mol. Pharmacol., 54, 942-948.
[Sakakibara 1998] Sakakibara, Y.; Yanagisawa, K.; Takami, Y.; Nakayama, T.; Suiko, M.; Liu, M.C. Molecular cloning, expression, and functional characterization of novel mouse sulfotransferases (1998), Biochem. Biophys. Res. Commun., 247, 681-686.
[Dajani 1999a] Dajani, R.; Sharp, S.; Graham, S.; Bethell, S.S.; Cooke, R.M.; Jamieson, D.J.; Coughtrie, M.W. Kinetic properties of human dopamine sulfotransferase (SULT1A3) expressed in prokaryotic and eukaryotic systems: comparison with the recombinant enzyme purified from Escherichia coli (1999), Protein Expr. Purif., 16, 11-18.
[Dajani 1999b] Dajani, R.; Cleasby, A.; Neu, M.; Wonacott, A.J.; Jhoti, H.; Hood, A.M.; Modi, S.; Hersey, A.; Taskinen, J.; Cooke, R.M.; Manchee, G.R.; Coughtrie, M.W. X-ray crystal structure of human dopamine sulfotransferase, SULT1A3. Molecular modeling and quantitative structure-activity relationship analysis demonstrate a molecular basis for sulfotransferase substrate specificity (1999), J. Biol. Chem., 274, 37862-37868.
[Liu 2000] Liu, M.C.; Suiko, M.; Sakakibara, Y. Mutational analysis of the substrate binding/catalytic domains of human M form and P form phenol sulfotransferases (2000), J. Biol. Chem., 275, 13460-13464.
[Suiko 2000] Suiko, M.; Sakakibara, Y.; Liu, M.C. Sulfation of environmental estrogen-like chemicals by human cytosolic sulfotransferases (2000), Biochem. Biophys. Res. Commun., 267, 80-84.
[Harris 2000] Harris, R.M.; Waring, R.H.; Kirk, C.J.; Hughes, P.J. Sulfation of 'estrogenic' alkylphenols and 17beta-estradiol by human platelet phenol sulfotransferases (2000), J. Biol. Chem., 275, 159-166.
[Dubin 2001] Dubin, R.L.; Hall, C.M.; Pileri, C.L.; Kudlacek, P.E.; Li, X.Y.; Yee, J.A.; Johnson, M.L.; Anderson, R.J. Thermostable (SULT1A1) and thermolabile (SULT1A3) phenol sulfotransferases in human osteosarcoma and osteoblast cells (2001), Bone, 28, 617-624.
[Li 2001] Li, X.; Clemens, D.L.; Cole, J.R.; Anderson, R.J. Characterization of human liver thermostable phenol sulfotransferase (SULT1A1) allozymes with 3,3',5-triiodothyronine as the substrate (2001), J. Endocrinol., 171, 525-532.
[Honma 2001] Honma, W.; Kamiyama, Y.; Yoshinari, K.; Sasano, H.; Shimada, M.; Nagata, K.; Yamazoe, Y. Enzymatic characterization and interspecies difference of phenol sulfotransferases, ST1A forms (2001), Drug Metab. Dispos., 29, 274-281.
[Tabrett 2003] Tabrett, C.A.; Coughtrie, M.W. Phenol sulfotransferase 1A1 activity in human liver: kinetic properties, interindividual variation and re-evaluation of the suitability of 4-nitrophenol as a probe substrate (2003), Biochem. Pharmacol., 66, 2089-2097.
[Pai 2002] Pai, T.G.; Ohkimoto, K.; Sakakibara, Y.; Suiko, M.; Sugahara, T.; Liu, M.C. Manganese stimulation and stereospecificity of the Dopa (3,4-dihydroxyphenylalanine)/tyrosine-sulfating activity of human monoamine-form phenol sulfotransferase. Kinetic studies of the mechanism using wild-type and mutant enzymes (2002), J. Biol. Chem., 277, 43813-43820.
[Chen 2003] Chen, G.; Chen, X. Arginine residues in the active site of human phenol sulfotransferase (SULT1A1) (2003), J. Biol. Chem., 278, 36358-36364.
[Yeh 2003] Yeh, C.T.; Yen, G.C. Effects of phenolic acids on human phenolsulfotransferases in relation to their antioxidant activity (2003), J. Agric. Food Chem., 51, 1474-1479.
[Sugahara 2003] Sugahara, T.; Pai, T.G.; Suiko, M.; Sakakibara, Y.; Liu, M.C. Differential roles of human monoamine (M)-form and simple phenol (P)-form phenol sulfotransferases in drug metabolism (2003), J. Biochem., 133, 259-262.
[Duffel 2001] Duffel, M.W.; Marshall, A.D.; McPhie, P.; Sharma, V.; Jakoby, W.B. Enzymatic aspects of the phenol (aryl) sulfotransferases (2001), Drug Metab. Rev., 33, 369-395.
[Lu 2005] Lu, J.H.; Li, H.T.; Liu, M.C.; Zhang, J.P.; Li, M.; An, X.M.; Chang, W.R. Crystal structure of human sulfotransferase SULT1A3 in complex with dopamine and 3'-phosphoadenosine 5'-phosphate (2005), Biochem. Biophys. Res. Commun., 335, 417-423.
[Chen 2004] Chen, G. Histidine residues in human phenol sulfotransferases (2004), Biochem. Pharmacol., 67, 1355-1361.
[Nakano 2004] Nakano, H.; Ogura, K.; Takahashi, E.; Harada, T.; Nishiyama, T.; Muro, K.; Hiratsuka, A.; Kadota, S.; Watabe, T. Regioselective monosulfation and disulfation of the phytoestrogens daidzein and genistein by human liver sulfotransferases (2004), Drug Metab. Pharmacokinet., 19, 216-226.
[Yeh 2004] Yeh, C.T.; Shih, P.H.; Yen, G.C. Synergistic effect of antioxidant phenolic acids on human phenolsulfotransferase activity (2004), J. Agric. Food Chem., 52, 4139-4143.
[Barnett 2004] Barnett, A.C.; Tsvetanov, S.; Gamage, N.; Martin, J.L.; Duggleby, R.G.; McManus, M.E. Active site mutations and substrate inhibition in human sulfotransferase 1A1 and 1A3 (2004), J. Biol. Chem., 279, 18799-18805.
[Novakova 2004] Novakova, S.; Van Dyck, S.; Glatz, Z.; Van Schepdael, A.; Hoogmartens, J. Study of enzyme kinetics of phenol sulfotransferase by electrophoretically mediated microanalysis (2004), J. Chromatogr. A, 1032, 319-326.
[Ebmeier 2004] Ebmeier, C.C.; Anderson, R.J. Human thyroid phenol sulfotransferase enzymes 1A1 and 1A3: activities in normal and diseased thyroid glands, and inhibition by thyroid hormones and phytoestrogens (2004), J. Clin. Endocrinol. Metab., 89, 5597-5605.
[Nishimuta 2005] Nishimuta, H.; Tsujimoto, M.; Ogura, K.; Hiratsuka, A.; Ohtani, H.; Sawada, Y. Inhibitory effects of various beverages on ritodrine sulfation by recombinant human sulfotransferase isoforms SULT1A1 and SULT1A3 (2005), Pharm. Res., 22, 1406-1410.
[Davies 2004] Davies, E.; Tsang, C.W.; Ghazali, A.R.; Harris, R.M.; Waring, R.H. Effects of culture with TNF-alpha, TGF-beta and insulin on sulphotransferase (SULT 1A1 and 1A3) activity in human colon and neuronal cell lines (2004), Toxicol. In Vitro, 18, 749-754.
[Yasuda 2007a] Yasuda, S.; Idell, S.; Liu, M.C. Generation and release of nitrotyrosine O-sulfate by HepG2 human hepatoma cells upon SIN-1 stimulation: identification of SULT1A3 as the enzyme responsible (2007), Biochem. J., 401, 497-503.
[Riches 2007] Riches, Z.; Bloomer, J.C.; Coughtrie, M.W. Comparison of 2-aminophenol and 4-nitrophenol as in vitro probe substrates for the major human hepatic sulfotransferase, SULT1A1, demonstrates improved selectivity with 2-aminophenol (2007), Biochem. Pharmacol., 74, 352-358.
[Itaeaho 2007] Itaeaho, K.; Alakurtti, S.; Yli-Kauhaluoma, J.; Taskinen, J.; Coughtrie, M.W.; Kostiainen, R. Regioselective sulfonation of dopamine by SULT1A3 in vitro provides a molecular explanation for the preponderance of dopamine-3-O-sulfate in human blood circulation (2007), Biochem. Pharmacol., 74, 504-510.
[Najmanovich 2007] Najmanovich, R.J.; Allali-Hassani, A.; Morris, R.J.; Dombrovsky, L.; Pan, P.W.; Vedadi, M.; Plotnikov, A.N.; Edwards, A.; Arrowsmith, C.; Thornton, J.M. Analysis of binding site similarity, small-molecule similarity and experimental binding profiles in the human cytosolic sulfotransferase family (2007), Bioinformatics, 23, e104-e109.
[Nishimuta 2007] Nishimuta, H.; Ohtani, H.; Tsujimoto, M.; Ogura, K.; Hiratsuka, A.; Sawada, Y. Inhibitory effects of various beverages on human recombinant sulfotransferase isoforms SULT1A1 and SULT1A3 (2007), Biopharm. Drug Dispos., 28, 491-500.
[Hempel 2007] Hempel, N.; Gamage, N.; Martin, J.L.; McManus, M.E. Human cytosolic sulfotransferase SULT1A1 (2007), Int. J. Biochem. Cell Biol., 39, 685-689.
[Saruwatari 2008] Saruwatari, A.; Okamura, S.; Nakajima, Y.; Narukawa, Y.; Takeda, T.; Tamura, H. Pomegranate juice inhibits sulfoconjugation in Caco-2 human colon carcinoma cells (2008), J. Med. Food, 11, 623-628.
[Rohn 2012] Rohn, K.J.; Cook, I.T.; Leyh, T.S.; Kadlubar, S.A.; Falany, C.N. Potent inhibition of human sulfotransferase 1A1 by 17alpha-ethinylestradiol: role of 3-phosphoadenosine 5-phosphosulfate binding and structural rearrangements in regulating inhibition and activity (2012), Drug Metab. Dispos., 40, 1588-1595.
[Berger 2011] Berger, I.; Guttman, C.; Amar, D.; Zarivach, R.; Aharoni, A. The molecular basis for the broad substrate specificity of human sulfotransferase 1A1 (2011), PLoS ONE, 6, e26794.
[Yoshinari 2011] Yoshinari, K.; Sakamoto, M.; Senggunprai, L.; Yamazoe, Y. Clioquinol is sulfated by human jejunum cytosol and SULT1A3, a human-specific dopamine sulfotransferase (2011), Toxicol. Lett., 206, 229-233.
[Yamamoto 2016] Yamamoto, A.; Kurogi, K.; Schiefer, I.T.; Liu, M.Y.; Sakakibara, Y.; Suiko, M.; Liu, M.C. Human cytosolic sulfotransferase SULT1A3 mediates the sulfation of dextrorphan (2016), Biol. Pharm. Bull., 39, 1432-1436 .
[Idris 2020] Idris, M.; Mitchell, D.J.; Gordon, R.; Sidharthan, N.P.; Butcher, N.J.; Minchin, R.F. Interaction of the brain-selective sulfotransferase SULT4A1 with other cytosolic sulfotransferases effects on protein expression and function (2020), Drug Metab. Dispos., 48, 337-344 .